MTAP: innate immunity interactions
Curated in InnateDB. Organism: Homo sapiens.

- EGR1 interacts with MTAP (physical association; MTAP dna). chromatin immunoprecipitation assay, prostate cancer cell line, PMID 19032775